NCOA4-mediated ferritinophagy pathway is regulated by intracellular iron
The Role of NCOA4-Mediated Ferritinophagy in Health and Disease. Naiara Santana-Codina, et al. Pharmaceuticals (Basel). 2018 Dec;11(4):114. PMC6316710, F1

NCOA4-mediated ferritinophagy pathway is regulated by intracellular iron. (a) Schematic of NCOA4 transcript variants in humans: NCOA4α and NCOA4β. NCOA4α is a 614 Aa protein (70 kDa) with an N-terminal coiled coil domain and a C-terminal domain that contains a FTH1 and HERC2 binding domain (Aa 383–509). NCOA4β (286 Aa, 35 kDa) shares with NCOA4α the N-terminal domain and a portion of the C-terminal domain. (b) Poly rC—binding protein 1 (PCBP1) binds to iron (Fe) and delivers it to ferritin. Fe is stored in ferritin complexes containing ferritin heavy and light chains. NCOA4 binds to ferritin through its C-terminal domain and delivers it to the nascent autophagosome. The mechanisms involved in NCOA4 delivery to the autophagosome are unclear but could involve non-canonical LIR motifs. Fusion of the autophagosome with the lysosome leads to degradation of ferritin and iron release in a process known as “ferritinophagy.” Some studies also suggest alternative pathways for lysosomal delivery of NCOA4-ferritin complexes involving the endosomal pathway (endosomal sorting complex required for transport: ESCRT). Iron is exported to the cytosol where it can be used in several physiological processes that involve iron such as mitochondrial heme synthesis and erythroid differentiation. Increased ferritinophagy flux correlates with reactive oxygen species (ROS) production and a type of cell death known as ferroptosis. Increased ferritinophagy flux has also been observed in certain E. coli urinary tract infections []. Finally, iron is also likely required for other physiological processes like liver iron homeostasis and central nervous system (CNS) development, although further research is required to clarify NCOA4’s role in the CNS disease under normal and pathological conditions such as neurodegeneration. (c) NCOA4 levels and ferritinophagy are regulated by intracellular iron levels. In iron-replete conditions, HERC2 (an E3 ubiquitin ligase) binds NCOA4 in an iron-dependent manner and mediates its proteasomal degradation. NCOA4 can also be degraded by basal autophagy. Decreased NCOA4 levels lead to stabilization of ferritin by decreased ferritinophagy flux and decreased intracellular levels of iron.

Possible Homo sapiens genes, matched automatically to the figure's text: HERC2, COIL, FTH1, NCOA4
